Text mining of the figure suggests these Homo sapiens genes: BAX, TLR4, TLR2, LAMP1, REL, PC, RIPK1, RIPK3, MLKL, IL10, NLRP3, GSDMD, IL18

Caption: Porphyromonas gingivalis-mediated multimodal hepatocyte death: apoptosis, PANoptosis, necroptosis, and pyroptosis. Distinct death models are color-coded, as follows: purple lines (apoptosis), yellow lines (autophagy inhibition and PANoptosis), green lines (necroptosis), and blue lines (pyroptosis). In this figure, arrows indicate cascade reactions or downstream products, and lines with termination bars represent inhibitory effects.(1) Apoptosis (in order to maintain the stability of the internal environment, cells controlled by genes die spontaneously and in an orderly manner). P. gingivalis induces oxidative stress, triggering Bcl-2-mediated Bax activation, mitochondrial membrane damage, cytochrome c release, and caspase activation to orchestrate hepatocyte apoptosis; P. gingivalis activates the MKK-JNK cascade to promote Bax phosphorylation, while TNF-α and TNFR interaction forms the DISC, promoting hepatocyte apoptosis. (2) Autophagy (a process in which cells engulf cytoplasmic proteins or organelles, package them into vesicles, and fuse with lysosomes to form autolysosomes for degradation of the sequestered contents inhibition) and PANoptosis (an inflammatory form of programmed cell death regulated by the PANoptosome complex, featuring key characteristics of pyroptosis, apoptosis, and/or necroptosis). P. gingivalis-LPS binds TLR2/4, activating the NF-κB/MAPK pathways to upregulate pro-inflammatory cytokines while suppressing autophagy initiation via LC3 downregulation; P. gingivalis-derived proteases degrade LAMP1/2, preventing autophagosome–lysosome fusion and terminating autophagic flux; P. gingivalis-induced inflammatory cascades trigger ER stress, activating the PERK/eIF2α pathway to transcriptionally repress autophagy-related genes. (3) Necroptosis (when apoptosis is blocked, necroptosis is the process of self-destruction of cells activated by extracellular signals or intracellular signals). P. gingivalis-LPS specifically binds to TLR2/TLR4, activates NF-κB, releases inflammatory mediators, upregulates Complex IIB, and promotes necroptosis; P. gingivalis inhibits caspase-8, activates the necrosome, upregulates ROS, regulates the ASK1/JNK pathway, phosphorylates MLKL, and promotes necroptosis. (4) Pyroptosis (programmed cell death mediated by gasdermin protein and characterized by cell membrane perforation, content release, and inflammatory response activation). P. gingivalis activates the TLR4/NF-κB pathway and inducing ROS production, which triggers mitochondrial dysfunction and mtDNA release. The leaked mtDNA activates the NLRP3 inflammasome, leading to caspase-1 cleavage. Active caspase-1 then incises GSDMD, releasing pro-inflammatory mediators and executing pyroptosis. Abbreviations: TNFR, tumor necrosis factor receptor; MEKK, mitogen-activated protein kinase kinase kinase; MKK4, mitogen-activated protein kinase kinase 4; MKK7, mitogen-activated protein kinase kinase 7; MKK3, mitogen-activated protein kinase kinase 3; MKK6, mitogen-activated protein kinase kinase 6; Rgp, Arg-gingipain; RIPK3, receptor-interacting protein kinase 3; RIPK1, receptor-Interacting protein kinase 1; Bcl-2, B-cell lymphoma 2; Bax, BCL2-associated X protein; JNK, c-Jun N-terminal kinase; DISC, death-inducing signaling complex; p38, p38 mitogen-activated protein kinase; MAPK, mitogen-activated protein kinase; LC3, microtubule-associated protein 1 light chain 3; LAMP-1/2, lysosomal-associated membrane protein 1/2; PERK, protein kinase R-like ER kinase; eIF2α, eukaryotic translation initiation factor 2α; MLKL, mixed lineage kinase domain-like protein; ASK1, apoptosis signal-regulating kinase 1; mtDNA, mitochondrial DNA; GSDMD, gasdermin D. Created with BioRender.com and based on the work of [125,127,130,132,133,134,135,136,137,138]
Paper: Periodontitis and Chronic Liver Disease: Mechanistic Insights Focusing on Porphyromonas gingivalis—A Narrative Review. Yue Ying, et al. Microorganisms. 2026 Apr;14(4). PMC13119447, F3
Pathway figure: Porphyromonas gingivalis-mediated multimodal hepatocyte death: apoptosis, PANoptosis, necroptosis, and pyroptosis
